# Methoxyphenamine hydrochloride (JAN)
KEGG drug D01635
Also called: Phenamine (TN)

Properties:
* Formula: C11H17NO. HCl
* Exact mass: 215.1077
* Mol weight: 215.72

Efficacy:
* Bronchodilator, beta2-Adrenergic receptor agonist

Targets:
* ADRB2

Pathways of the targets:
* Calcium signaling pathway (hsa04020)
* cAMP signaling pathway (hsa04024)
* Neuroactive ligand-receptor interaction (hsa04080)

Class:
* Cardiovascular agent
* DG01456  Adrenergic receptor agonist
* DG01455  beta-Adrenergic receptor agonist
* DG01452  beta2-Adrenergic receptor agonist

Classification:
* Anatomical Therapeutic Chemical (ATC) classification > R RESPIRATORY SYSTEM > R03 DRUGS FOR OBSTRUCTIVE AIRWAY DISEASES > R03C ADRENERGICS FOR SYSTEMIC USE > R03CB Non-selective beta-adrenoreceptor agonists > R03CB02 Methoxyphenamine
* Classification of Japanese OTC drugs > Agents for respiratory organs > 26 Antitussives and expectorants
* Risk category of Japanese OTC drugs > Second-class OTC drugs > Inorganic and organic chemicals > Methoxyphenamine
* Drug groups > Cardiovascular agent > DG01456  Adrenergic receptor agonist > DG01455  beta-Adrenergic receptor agonist > DG01452  beta2-Adrenergic receptor agonist
* Target-based classification of drugs > G Protein-coupled receptors > Rhodopsin family > Adrenaline > ADRB2

Comment:
* ATC code: R03CB02

Cross-references:
* CAS: 5588-10-3
* PubChem: 7848698
* ChEBI: 31830
* LigandBox: D01635
* J-GLOBAL: J349.744E
